# ThiR regulon

Organism: Sulfolobus acidocaldarius DSM 639
Source: RegPrecise 3
Regulator type: Transcription factor
Regulation mode: repressor
Size: 3 genes in 3 operons
Method: comparative genomics reconstruction; positions are relative to the first gene's start codon

Regulated operons:
Operon thi4
  Site: CATATAAGTGAGTTTATAAC at -38 (score 5.7)
  thi4 (Saci_0854): Thiazole biosynthetic enzyme Thi4
Operon thiT
  Site: AATATAACTAACTTTATAAC at -42 (score 5.3)
  thiT (Saci_2110): Predicted thiamin transporter ThiT
Operon thiC
  Site: TTTATAATCTAGTTTATTGA at -30 (score 5.2)
  thiC (Saci_0137): Thiamin biosynthesis protein ThiC

Biological process: Thiamine transport; Thiamine biosynthesis
Effector: Thiamine phosphate
Regulator family: [Other]
Regulator locus tag: Saci_0437
Regulog: ThiR - Sulfolobales
